RPC37 (SGD:S000001733)
GO-CAM causal activity model. Organism: Saccharomyces cerevisiae S288C.

Annotated activities:
- RPC37 acts in tRNA transcription by RNA polymerase III [PMID 3905793]
Other statements:
- RPC37 (contributes to DNA-directed RNA polymerase activity) [PMID 3905793]
- RPC37 (part of RNA polymerase III complex) [PMID 10611227]